# Isoflavanone
KEGG compound C01927

Properties:
* Formula: C15H12O2
* Exact mass: 224.0837
* Mol weight: 224.25

Classification:
* Lipids > PK  Polyketides > PK12 Flavonoids > PK1205 Isoflavonoids

Cross-references:
* CAS: 4737-27-3
* PubChem: 5033
* ChEBI: 27945
* NIKKAJI: J46.302G
